A-83-01
Homo sapiens, Comparative Toxicogenomics Database, MeSH C507011

Effects on cell and tissue processes:
- [A-83-01 co-treated with 2-(2-amino-3-methoxyphenyl)-4H-1-benzopyran-4-one co-treated with Decitabine co-treated with N-(N-(3,5-difluorophenacetyl)alanyl)phenylglycine tert-butyl ester] results in increased digestive tract development, in Pluripotent Stem Cells, Organoids (PMID 33263786)
